Pathway: L-arabinose degradation via L-ribulose
Organism: Escherichia coli O6:K15:H31 (strain 536 / UPEC)

Class: Carbohydrate degradation

Sub-pathway: D-xylulose 5-phosphate from L-arabinose (bacterial route)
Step 1 of 3: L-arabinose isomerase, gene araA (ECP_0063), UniProt Q0TLS8, EC 5.3.1.4
  beta-L-arabinopyranose = L-ribulose [RHEA:14821]
  Cofactors: Mn(2+)
  Function: Catalyzes the conversion of L-arabinose to L-ribulose.
  Evidence for the pathway: by sequence model
Step 2 of 3: Ribulokinase, gene araB (ECP_0064), UniProt Q0TLS7, EC 2.7.1.16
  D-ribulose + ATP = D-ribulose 5-phosphate + ADP + H(+) [RHEA:17601]
  L-ribulose + ATP = L-ribulose 5-phosphate + ADP + H(+) [RHEA:22072]
  Evidence for the pathway: by sequence model
